Organism: Corynebacterium urealyticum (strain ATCC 43042 / DSM 7109)

Sub-pathway: D-fructose 6-phosphate from N-acetylneuraminate
Step 5 of 5: Glucosamine-6-phosphate deaminase, gene nagB (cu1512), UniProt B1VI88, EC 3.5.99.6
  alpha-D-glucosamine 6-phosphate + H2O = beta-D-fructose 6-phosphate + NH4(+) [RHEA:12172]
  Evidence for the pathway: by sequence model

Pathway: N-acetylneuraminate degradation (amino-sugar metabolism) in Corynebacterium urealyticum (strain ATCC 43042 / DSM 7109).
